Plant Hormone Degradation (MetaCyc pathway class)

ModelSEED biochemistry holds 68 reactions in this class.

Broader classes: Hormone Degradation; Degradation/Utilization/Assimilation

Narrower classes: Abscisic Acid Degradation; Cytokinin Degradation; Gibberellin Degradation; Gibberellin Inactivation; Indole-3-acetate Degradation; Sesquiterpenoid Degradation

Pathways whose reactions all fall in this class (11):
- abscisic acid degradation by glucosylation (4 reactions)
- abscisic acid degradation to 7'-hydroxyabscisate (1 reactions)
- abscisic acid degradation to neophaseic acid (2 reactions)
- abscisic acid degradation to phaseic acid (4 reactions)
- anthranilate degradation I (aerobic) (3 reactions)
- brassinosteroids inactivation (11 reactions)
- cytokinins degradation (5 reactions)
- gibberellin inactivation I (2β-hydroxylation) (10 reactions)
- gibberellin inactivation II (methylation) (4 reactions)
- gibberellin inactivation III (epoxidation) (15 reactions)
- indole-3-acetate degradation (12 reactions)